Curated chemical-gene interactions, Comparative Toxicogenomics Database
Organism: Homo sapiens

Interactions in context:
- the compound inhibits the reaction [celastrol inhibits the reaction [ABCB11 protein results in increased transport of Taurodeoxycholic Acid]] (PMID 35101544)
- the compound inhibits the reaction [diosbulbin B promotes the reaction [ABCB11 protein results in increased transport of Taurodeoxycholic Acid]] (PMID 35101544)
- the compound inhibits the reaction [isobavachalcone inhibits the reaction [ABCB11 protein results in increased transport of Taurodeoxycholic Acid]] (PMID 35101544)
- the compound inhibits the reaction [rhein promotes the reaction [ABCB11 protein results in increased transport of Taurodeoxycholic Acid]] (PMID 35101544)
- the compound inhibits the reaction [saikosaponin D analog inhibits the reaction [ABCB11 protein results in increased transport of Taurodeoxycholic Acid]] (PMID 35101544)
- the compound inhibits the reaction [saikosaponin D inhibits the reaction [ABCB11 protein results in increased transport of Taurodeoxycholic Acid]] (PMID 35101544)
- the compound promotes the reaction [saikogenin A analog inhibits the reaction [ABCB11 protein results in increased transport of Taurodeoxycholic Acid]] (PMID 35101544)
- the compound promotes the reaction [saikogenin A inhibits the reaction [ABCB11 protein results in increased transport of Taurodeoxycholic Acid]] (PMID 35101544)
- the compound promotes the reaction [Troglitazone inhibits the reaction [ABCB11 protein results in increased transport of Taurodeoxycholic Acid]] (PMID 35101544)
- [NADP co-treated with Uridine Diphosphate Glucuronic Acid co-treated with Phosphoadenosine Phosphosulfate] promotes the reaction [[the compound results in increased metabolism of diosbulbin B] inhibits the reaction [ABCB11 protein results in increased transport of Taurodeoxycholic Acid]] (PMID 35101544)
- [NADP co-treated with Uridine Diphosphate Glucuronic Acid co-treated with Phosphoadenosine Phosphosulfate] promotes the reaction [[the compound results in increased metabolism of saikogenin A analog] inhibits the reaction [ABCB11 protein results in increased transport of Taurodeoxycholic Acid]] (PMID 35101544)
- [NADP co-treated with Uridine Diphosphate Glucuronic Acid co-treated with Phosphoadenosine Phosphosulfate] promotes the reaction [[the compound results in increased metabolism of saikogenin A] inhibits the reaction [ABCB11 protein results in increased transport of Taurodeoxycholic Acid]] (PMID 35101544)
- NADP promotes the reaction [[the compound results in increased metabolism of diosbulbin B] inhibits the reaction [ABCB11 protein results in increased transport of Taurodeoxycholic Acid]] (PMID 35101544)
- NADP promotes the reaction [[the compound results in increased metabolism of saikogenin A analog] inhibits the reaction [ABCB11 protein results in increased transport of Taurodeoxycholic Acid]] (PMID 35101544)
- NADP promotes the reaction [[the compound results in increased metabolism of saikogenin A] inhibits the reaction [ABCB11 protein results in increased transport of Taurodeoxycholic Acid]] (PMID 35101544)
- [Doxorubicin co-treated with Dexamethasone co-treated with Vincristine co-treated with Cytarabine co-treated with Mercaptopurine co-treated with Methotrexate co-treated with Cyclophosphamide co-treated with the compound] results in increased expression of BCL2 protein (PMID 21182165)

Effects on cell and tissue processes:
- [the compound results in increased susceptibility to Hydrogen Peroxide] which results in increased DNA catabolic process, in Lymphoid Progenitor Cells, Cell Line, Tumor (PMID 34196753)
- [the compound results in increased susceptibility to Methyl Methanesulfonate] which results in increased DNA catabolic process, in Lymphoid Progenitor Cells, Cell Line, Tumor (PMID 34196753)
- [the compound results in increased susceptibility to potassium bromate] which results in increased DNA catabolic process, in Lymphoid Progenitor Cells, Cell Line, Tumor (PMID 34196753)
- the compound inhibits the reaction [SERPINC1 protein inhibits the reaction [CXCL8 protein results in increased positive regulation of lymphocyte chemotaxis]], in Lymphocytes (PMID 11801740)
- the compound inhibits the reaction [SERPINC1 protein results in increased positive regulation of lymphocyte chemotaxis], in Lymphocytes (PMID 11801740)
- the compound inhibits the reaction [SERPINC1 protein inhibits the reaction [N-Formylmethionine Leucyl-Phenylalanine results in increased positive regulation of monocyte chemotaxis]], in Monocytes (PMID 11801740)
- the compound inhibits the reaction [SERPINC1 protein results in increased positive regulation of monocyte chemotaxis], in Monocytes (PMID 11801740)
- the compound results in increased proteoglycan catabolic process, in Monocytes (PMID 11801740)
- the compound results in increased proteoglycan catabolic process, in Lymphocytes (PMID 11801740)
- alpha-naphthoflavone inhibits the reaction [[the compound results in increased xenobiotic metabolic process] which results in increased metabolism of saikogenin A analog], in Liver, Cell-Free System (PMID 35101544)
- the compound results in increased xenobiotic metabolic process, in Liver, Cell-Free System (PMID 35101544)
- [the compound results in increased xenobiotic metabolic process] which results in increased metabolism of diosbulbin B, in Liver, Cell-Free System (PMID 35101544)
- [the compound results in increased xenobiotic metabolic process] which results in increased metabolism of saikogenin A, in Liver, Cell-Free System (PMID 35101544)
- [the compound results in increased xenobiotic metabolic process] which results in increased metabolism of saikogenin A analog, in Liver, Cell-Free System (PMID 35101544)
- Ketoconazole inhibits the reaction [[the compound results in increased xenobiotic metabolic process] which results in increased metabolism of saikogenin A], in Liver, Cell-Free System (PMID 35101544)
- Ketoconazole inhibits the reaction [[the compound results in increased xenobiotic metabolic process] which results in increased metabolism of saikogenin A analog], in Liver, Cell-Free System (PMID 35101544)
- Methoxsalen inhibits the reaction [[the compound results in increased xenobiotic metabolic process] which results in increased metabolism of saikogenin A], in Liver, Cell-Free System (PMID 35101544)
- Methoxsalen inhibits the reaction [[the compound results in increased xenobiotic metabolic process] which results in increased metabolism of saikogenin A analog], in Liver, Cell-Free System (PMID 35101544)
- Quercetin inhibits the reaction [[the compound results in increased xenobiotic metabolic process] which results in increased metabolism of saikogenin A analog], in Liver, Cell-Free System (PMID 35101544)

Compound: Enzymes and Coenzymes (MeSH D045762)
